Ortholog: 4-hydroxybutyrate dehydrogenase / sulfolactaldehyde 3-reductase
KEGG ortholog K08318
Symbol: yihU
EC: 1.1.1.61, 1.1.1.373

Reactions catalysed:
4-Hydroxybutanoic acid + NAD+ <=> Succinate semialdehyde + NADH + H+ (R01644)
(2S)-2,3-Dihydroxypropane-1-sulfonate + NAD+ <=> (2S)-3-Sulfolactaldehyde + NADH + H+ (R10719)

Pathways:
Sulfoquinovose metabolism (map00566)
Butanoate metabolism (map00650)
Metabolic pathways (map01100)
Carbon metabolism (map01200)

Modules:
Sulfoquinovose degradation, sulfoglycolytic Embden-Meyerhof pathway, beta-sulfoquinovose => (S)-DHPS (M01049)

Functional classification:
Enzymes > 1. Oxidoreductases > 1.1  Acting on the CH-OH group of donors > 1.1.1  With NAD+ or NADP+ as acceptor > 1.1.1.61  4-hydroxybutyrate dehydrogenase
Enzymes > 1. Oxidoreductases > 1.1  Acting on the CH-OH group of donors > 1.1.1  With NAD+ or NADP+ as acceptor > 1.1.1.373  sulfolactaldehyde 3-reductase

Genes in model organisms:
Escherichia coli K-12 MG1655: yihU

Cross-references:
COG: COG2084
GO: 0047577 0061596

References:
Saito N et al. Metabolite profiling reveals YihU as a novel hydroxybutyrate dehydrogenase for alternative succinic semialdehyde metabolism in Escherichia coli. J Biol Chem 284:16442-51 (2009) doi:10.1074/jbc.M109.002089
Denger K et al. Sulphoglycolysis in Escherichia coli K-12 closes a gap in the biogeochemical sulphur cycle. Nature 507:114-7 (2014) doi:10.1038/nature12947
